Kinetic measurements of one enzymatic reaction
Ochrobactrum anthropi: D-stereospecific aminopeptidase (EC 3.4.11.19).
  forward direction; pH 8, 30 °C; concentration(D-Alaninamide) 0 to 0.1 M, Km(D-Alaninamide) 0.00065 M, Vmax 0.01 katal g^-1

Reaction: H2O + D-Alaninamide <-> NH3 + D-Alanine (SABIO-RK)